Map3k10: innate immunity interactions
Curated in InnateDB. Organism: Mus musculus.

Map3k10 interacts with COPS2 (physical association). two hybrid, PMID 23441852